Kinetic measurements of one enzymatic reaction
Homo sapiens: [histone H3]-dimethyl-L-lysine9 demethylase (EC 1.14.11.65), PHF8 (Q9UPP1). Source: Enzymatic and structural insights for substrate specificity of a family of jumonji histone lysine demethylases (PMID 20023638).
  - forward direction; cofactor Fe2+
  values for mutant PHF8(1-447), 37.0 °C: Km(Histone H3(1-24)-[trimethyl]K4-[dimethyl]K9) 8e-06 M, kcat(Histone H3(1-24)-[trimethyl]K4-[dimethyl]K9) 0.0015 s^-1, kcat/Km(Histone H3(1-24)-[trimethyl]K4-[dimethyl]K9) 194.4 M^-1 s^-1

Reaction: O2 + 2-Oxoglutarate + Histone H3(1-24)-[trimethyl]K4-[dimethyl]K9 <-> CO2 + Succinate + Formaldehyde + Histone H3(1-24)-[trimethyl]K4 (SABIO-RK)